Riboflavin biosynthesis in Thermoanaerobacter pseudethanolicus (strain ATCC 33223 / 39E) (Clostridium thermohydrosulfuricum)

Class: Cofactor biosynthesis

Sub-pathway: 2-hydroxy-3-oxobutyl phosphate from D-ribulose 5-phosphate
Step 1 of 1: Riboflavin biosynthesis protein RibBA, gene ribBA (Teth39_0023), UniProt B0KAI2, EC 4.1.99.12, 3.5.4.25
  D-ribulose 5-phosphate = (2S)-2-hydroxy-3-oxobutyl phosphate + formate + H(+) [RHEA:18457]
  GTP + 4 H2O = 2,5-diamino-6-hydroxy-4-(5-phosphoribosylamino)-pyrimidine + formate + 2 phosphate + 3 H(+) [RHEA:23704]
  Cofactors: Mg(2+), Mn(2+), Zn(2+)
  Evidence for the pathway: by sequence model

Sub-pathway: 5-amino-6-(D-ribitylamino)uracil from GTP
Step 1 of 4: Riboflavin biosynthesis protein RibBA, gene ribBA (Teth39_0023), UniProt B0KAI2, EC 4.1.99.12, 3.5.4.25
  D-ribulose 5-phosphate = (2S)-2-hydroxy-3-oxobutyl phosphate + formate + H(+) [RHEA:18457]
  GTP + 4 H2O = 2,5-diamino-6-hydroxy-4-(5-phosphoribosylamino)-pyrimidine + formate + 2 phosphate + 3 H(+) [RHEA:23704]
  Cofactors: Mg(2+), Mn(2+), Zn(2+)
  Function: Catalyzes the conversion of D-ribulose 5-phosphate to formate and 3,4-dihydroxy-2-butanone 4-phosphate.
  Function: Catalyzes the conversion of GTP to 2,5-diamino-6-ribosylamino-4(3H)-pyrimidinone 5'-phosphate (DARP), formate and pyrophosphate.
  Evidence for the pathway: by sequence model

Sub-pathway: riboflavin from 2-hydroxy-3-oxobutyl phosphate and 5-amino-6-(D-ribitylamino)uracil
Step 1 of 2: 6,7-dimethyl-8-ribityllumazine synthase, gene ribH (Teth39_0024), UniProt B0KAI3, EC 2.5.1.78
  (2S)-2-hydroxy-3-oxobutyl phosphate + 5-amino-6-(D-ribitylamino)uracil = 6,7-dimethyl-8-(1-D-ribityl)lumazine + phosphate + 2 H2O + H(+) [RHEA:26152]
  Evidence for the pathway: by sequence model
